Regulon: Cobalamin regulon
Organism: Chlorobaculum parvum NCIB 8327
Source: RegPrecise 3
Regulator type: RNA regulatory element
Size: 27 genes in 3 operons
Method: comparative genomics reconstruction; positions are relative to the first gene's start codon
Biological process: Cobalamin biosynthesis
Effector: Adenosylcobalamin
Regulator family: RF00174
Regulog: Cobalamin - Chlorobiales

Regulated operons:
- Cpar_1207. Element: ATACTTTACACGAGC... at -244 (score 94.4). Genes: Cpar_1207: Hypothetical protein.
- porB-cbiM-cbiN-cbiQ-cbiO-cobA-cbiK-cbiL-cbiHC-cbiET-cbiGF-cbiJD. Element: ATACTTCATCCGAAC... at -616 (score 91.8). Genes: porB (Cpar_1485): Predicted porin, Gram-negative type; cbiM (Cpar_1484): Substrate-specific component CbiM of cobalt ECF transporter; cbiN (Cpar_1483): Additional substrate-specific component CbiN of cobalt ECF transporter; cbiQ (Cpar_1482): Transmembrane component CbiQ of energizing module of cobalt ECF transporter; cbiO (Cpar_1481): ATPase component CbiO of energizing module of cobalt ECF transporter; cobA (Cpar_1480): Uroporphyrinogen-III methyltransferase (EC 2.1.1.107); cbiK (Cpar_1479): Sirohydrochlorin cobaltochelatase CbiK (EC 4.99.1.3); cbiL (Cpar_1478): Cobalt-precorrin-2 C20-methyltransferase (EC 2.1.1.130); cbiHC (Cpar_1477): Cobalt-precorrin-3b C17-methyltransferase / Cobalt-precorrin-8x methylmutase (EC 5.4.1.2); cbiET (Cpar_1476): Cobalt-precorrin-6y C5-methyltransferase (EC 2.1.1.-) / Cobalt-precorrin-6y C15-methyltransferase [decarboxylating] (EC 2.1.1.-); cbiGF (Cpar_1475): Cobalamin biosynthesis protein CbiG / Cobalt-precorrin-4 C11-methyltransferase (EC 2.1.1.133); cbiJD (Cpar_1474): Cobalt-precorrin-6x reductase (EC 1.3.1.54) / Cobalt-precorrin-6 synthase, anaerobic.
- btuB7-btuF-bluB-cbiP-cobD-cbiB-pduO-btuC-btuD-PF01261-cobU-cobT-Cpar_1172-cobS. Element: GTTCTTTTACATGAT... at -451 (score 72.4). Genes: btuB7 (Cpar_1184): Outer membrane vitamin B12 receptor BtuB; btuF (Cpar_1183): Vitamin B12 ABC transporter, B12-binding component BtuF; bluB (Cpar_1182): Cob(II)yrinic acid a,c-diamide reductase; cbiP (Cpar_1181): Cobyric acid synthase; cobD (Cpar_1180): L-threonine 3-O-phosphate decarboxylase (EC 4.1.1.81); cbiB (Cpar_1179): Adenosylcobinamide-phosphate synthase; pduO (Cpar_1178): Cob(I)alamin adenosyltransferase PduO (EC 2.5.1.17); btuC (Cpar_1177): Vitamin B12 ABC transporter, permease component BtuC; btuD (Cpar_1176): Vitamin B12 ABC transporter, ATPase component BtuD; PF01261 (Cpar_1175): Xylose isomerase domain protein TIM barrel; cobU (Cpar_1174): Adenosylcobinamide-phosphate guanylyltransferase (EC 2.7.7.62); cobT (Cpar_1173): Nicotinate-nucleotide--dimethylbenzimidazole phosphoribosyltransferase (EC 2.4.2.21); Cpar_1172: Alpha/beta hydrolase fold; cobS (Cpar_1171): Cobalamin-5-phosphate synthase CobS.
